Analysis of a Generic Model of Eukaryotic Cell-Cycle Regulation (CellML model, repository ModelEngineering/ExplorerSB)

Publication: PMID 16581849

This CellML model represents the budding yeast model taken from the original published paper. The model runs in both PCEnv and COR but does not replicate the published results. This may be because of the cell division event which we are currently unable to express in CellML. The units have been checked and they are consistent.
ABSTRACT: We propose a protein interaction network for the regulation of DNA synthesis and mitosis that emphasizes the universality of the regulatory system among eukaryotic cells. The idiosyncrasies of cell cycle regulation in particular organisms can be attributed, we claim, to specific settings of rate constants in the dynamic network of chemical reactions. The values of these rate constants are determined ultimately by the genetic makeup of an organism. To support these claims, we convert the reaction mechanism into a set of governing kinetic equations and provide parameter values (specific to budding yeast, fission yeast, frog eggs, and mammalian cells) that account for many curious features of cell cycle regulation in these organisms. Using one-parameter bifurcation diagrams, we show how overall cell growth drives progression through the cell cycle, how cell-size homeostasis can be achieved by two different strategies, and how mutations remodel bifurcation diagrams and create unusual cell-division phenotypes. The relation between gene dosage and phenotype can be summarized compactly in two-parameter bifurcation diagrams. Our approach provides a theoretical framework in which to understand both the universality and particularity of cell cycle regulation, and to construct, in modular fashion, increasingly complex models of the networks controlling cell growth and division.
The original paper reference is cited below:
Analysis of a Generic Model of Eukaryotic Cell-Cycle Regulation, Attila Csikasz-Nagy, Dorjsuren Battogtokh, Katherine C. Chen, Bela Novak, and John J. Tyson, 2006, Biophysical Journal, 90, 4361-4379. PubMed ID: 16581849

Component actCycA
  values: actCycA = 0.0945031
  d(actCycA)/dtime = (k_sap + k_sapp * TF_E) * mass + (V_di + k_dia) * Tri_A - (V_da + k_asa * freeCKI) * actCycA
Component actCycB
  values: actCycB = 0.190359
  d(actCycB)/dtime = V_sb * mass + V_25 * (CycB - (Tri_B + actCycB)) + (k_dib + V_di) * (CycB - (preMPF + actCycB)) - (V_db + V_wee + k_asb * freeCKI) * actCycB
Component actCycE
  values: actCycE = 0.209202
  d(actCycE)/dtime = (k_sep + k_sepp * TF_E) * mass + (V_di + k_die) * Tri_E - (V_de + k_ase * freeCKI) * actCycE
Component CycA
  values: CycA = 0.0945031
  d(CycA)/dtime = (k_sap + k_sapp * TF_E) * mass - V_da * CycA
Component CycB
  values: CycB = 0.0945031
  d(CycB)/dtime = V_sb * mass - V_db * CycB
Component CycE
  values: CycE = 0.0945031
  d(CycE)/dtime = (k_sep + k_sepp * TF_E) * mass - V_de * CycE
Component CycD
  values: CycD_0 = 0.108
  CycD = CycD_0 * mass
Component Cdc20_A
  values: Cdc20_A = 0.357272, J_a20 = 1, J_i20 = 1
  d(Cdc20_A)/dtime = k_a20 * APCP * (Cdc20_T - Cdc20_A) / (J_a20 + Cdc20_T - Cdc20_A) - (k_i20 / (J_i20 + Cdc20_A) + k_d20) * Cdc20_A
Component Cdc20_T
  values: Cdc20_T = 0.770239, n = 1, J_20 = 10
  d(Cdc20_T)/dtime = (k_s20p + k_s20pp * actCycB^n) / (J_20^n + actCycB^n) - k_d20 * Cdc20_T
Component APCP
  values: APCP = 0.075914, J_aAPC = 0.1, J_iAPC = 0.1
  d(APCP)/dtime = k_aAPC * actCycB * (1 - APCP) / (J_aAPC + 1 - APCP) - k_iAPC * APCP / (J_iAPC + APCP)
Component Tri_A
  Tri_A = CycA - actCycA
Component Tri_E
  Tri_E = CycE - actCycE
Component freeCKI
  freeCKI = CKI - (Tri_B + Tri_A + Tri_E)
Component Cdh1
  values: Cdh1 = 0.718939, J_ah1 = 0.03, J_ih1 = 0.03
  d(Cdh1)/dtime = (k_ah1p + k_ah1pp * Cdc14) * (1 - Cdh1) / (J_ah1 + 1 - Cdh1) - (k_ih1p + k_ih1pp * actCycA + k_ih1ppp * actCycB + k_ih1pppp * actCycE + k_ih1ppppp * CycD) * Cdh1 / (J_ih1 + Cdh1)
Component mass
  values: mass = 1.33827, mu = 0.005776 first order rate constant, maxmass = 10000
  d(mass)/dtime = mu * mass * (1 - mass / maxmass)
Component V_atf
  V_atf = k_atfp + k_atfpp * actCycA + k_atfppp * actCycE + k_atfpppp * CycD
Component TF_E
  values: J_itf = 0.01, J_atf = 0.01
  A1 = V_atf
  A2 = k_itfp + k_itfpp * actCycB + k_itfppp * actCycA
  A3 = J_atf
  A4 = J_itf
  TF_E = 2 * A4 * A1 / (A2 + -A1 + A3 * A2 + A4 * A1 + sqrt((A2 + -A1 + A3 * A2 + A4 * A1)^2 - 4 * (A2 - A1) * A4 * A1))
Component V_de
  V_de = k_dep + k_depp * actCycE + k_deppp * actCycA + k_depppp * actCycB
Component V_da
  V_da = k_dap + k_dapp * Cdc20_A + k_dappp * Cdc20_T
Component TF_I
  values: J_ifi = 2, J_afi = 1
  A1 = k_afi * Cdc14
  A2 = k_ifip + k_ifipp * actCycB
  A3 = J_afi
  A4 = J_ifi
  Cdc14 = Cdc20_A
  TF_I = 2 * A4 * A1 / (A2 + -A1 + A3 * A2 + A4 * A1 + sqrt((A2 + -A1 + A3 * A2 + A4 * A1)^2 - 4 * (A2 - A1) * A4 * A1))
Component V_si
  V_si = k_sip + k_sipp * TF_I
Component V_di
  V_di = (k_dip + k_dipp * actCycA + k_dippp * actCycB + k_dipppp * actCycE + k_dippppp * CycD) / (1 + Cdc14 / J_14di)
Component preMPF
  values: preMPF = 0.01
  d(preMPF)/dtime = V_wee * (CycB - preMPF) - (V_25 + V_db) * preMPF
Component Tri_B
  values: Tri_B = 0.01
  d(Tri_B)/dtime = k_asb * (CycB - Tri_B) * freeCKI - (k_dib + V_db + V_di) * Tri_B
Component CKI
  values: CKI = 0.01
  d(CKI)/dtime = V_si - V_di * CKI
Component TF_B
  values: J_ifb = 0.1, J_afb = 0.1
  A1 = k_afb * actCycB
  A2 = k_ifb
  A3 = J_afb
  A4 = J_ifb
  TF_B = 2 * A4 * A1 / (A2 + -A1 + A3 * A2 + A4 * A1 + sqrt((A2 + -A1 + A3 * A2 + A4 * A1)^2 - 4 * (A2 - A1) * A4 * A1))
Component V_sb
  V_sb = k_sbp + k_sbpp * TF_B
Component V_db
  V_db = k_dbp + k_dbpp * Cdh1 + k_dbppp * Cdc20_A
Component Wee1
  values: J_iwee = 0.05, J_awee = 0.05
  A1 = k_aweep + k_aweepp * Cdc14
  A2 = k_iwee * actCycB
  A3 = J_awee
  A4 = J_iwee
  Wee1 = 2 * A4 * A1 / (A2 + -A1 + A3 * A2 + A4 * A1 + sqrt((A2 + -A1 + A3 * A2 + A4 * A1)^2 - 4 * (A2 - A1) * A4 * A1))
Component V_wee
  V_wee = k_weep + k_weepp * Wee1
Component Cdc25
  values: J_i25 = 0.1, J_a25 = 0.1
  A1 = k_a25 * actCycB
  A2 = k_i25p + k_i25pp * Cdc14
  A3 = J_a25
  A4 = J_i25
  Cdc25 = 2 * A4 * A1 / (A2 + -A1 + A3 * A2 + A4 * A1 + sqrt((A2 + -A1 + A3 * A2 + A4 * A1)^2 - 4 * (A2 - A1) * A4 * A1))
Component V_25
  V_25 = k_25p + k_25pp * Cdc25
Component kinetic_parameters
  values: k_25p = 0.01 first order rate constant, k_25pp = 5 first order rate constant, J_14di = 12, k_a20 = 1 first order rate constant, k_a25 = 0 first order rate constant, k_afb = 1 first order rate constant, k_afi = 6 first order rate constant, k_ah1p = 0.02 first order rate constant, k_ah1pp = 0.8 first order rate constant, k_aAPC = 0.1 first order rate constant, k_asa = 50 first order rate constant, k_asb = 60 first order rate constant, k_ase = 0 first order rate constant, k_atfp = 0 first order rate constant, k_atfpp = 1.5 first order rate constant, k_atfpppp = 3 first order rate constant, k_atfppp = 0.38 first order rate constant, k_aweep = 0.3 first order rate constant, k_aweepp = 0 first order rate constant, k_d20 = 0.05 first order rate constant, k_dap = 0.01 first order rate constant, k_dapp = 0.16 first order rate constant, k_dappp = 0 first order rate constant, k_dbp = 0.003 first order rate constant, k_dbpp = 0.4 first order rate constant, k_dbppp = 0.15 first order rate constant, k_dep = 0.12 first order rate constant, k_deppp = 0 first order rate constant, k_depppp = 0 first order rate constant, k_depp = 0 first order rate constant, k_dip = 0.02 first order rate constant, k_dipp = 0.1 first order rate constant, k_dippp = 0.8 first order rate constant, k_dippppp = 0.1 first order rate constant, k_dipppp = 0.12 first order rate constant, k_die = 0 first order rate constant, k_dib = 0.05 first order rate constant, k_dia = 0.06 first order rate constant, k_i20 = 0.16 first order rate constant, k_i25p = 0.3 first order rate constant, k_i25pp = 0 first order rate constant, k_itfp = 0.75 first order rate constant, k_itfppp = 0 first order rate constant, k_itfpp = 8 first order rate constant, k_ifb = 0.15 first order rate constant, k_ifip = 0.008 first order rate constant, k_ifipp = 0.05 first order rate constant, k_ih1p = 0.001 first order rate constant, k_ih1pp = 0.35 first order rate constant, k_ih1ppp = 0.1 first order rate constant, k_ih1ppppp = 0.005 first order rate constant, k_ih1pppp = 0.06 first order rate constant, k_iAPC = 0.15 first order rate constant, k_s20p = 0.001 first order rate constant, k_s20pp = 1 first order rate constant, k_sbp = 0.004 first order rate constant, k_sbpp = 0.04 first order rate constant, k_sip = 0.018 first order rate constant, k_sipp = 0.18 first order rate constant, k_iwee = 1 first order rate constant, k_weep = 0.02 first order rate constant, k_weepp = 0.2 first order rate constant, k_sap = 0.0015 first order rate constant, k_sapp = 0.01 first order rate constant, k_sep = 0 first order rate constant, k_sepp = 0.15 first order rate constant